Complex: SRC-3 complex
Species: Homo sapiens
Database: CORUM
Description: SRC-3 enhances NF-kappaB-mediated gene expression in concert with IKK.
Functions: nucleus; protein acetylation; protein deacetylation; inflammatory response; canonical NF-kappaB signal transduction; signaling; positive regulation of DNA-templated transcription
Purification: anti bait coimmunoprecipitation; molecular sieving; ion exchange chromatography
Reference: PMID 11971985

Subunits (7):
- CHUK (component of inhibitor of nuclear factor kappa B kinase complex): Inhibitor of nuclear factor kappa-B kinase subunit alpha
- CREBBP (CREB binding lysine acetyltransferase): CREB-binding protein
- IKBKB (inhibitor of nuclear factor kappa B kinase subunit beta): Inhibitor of nuclear factor kappa-B kinase subunit beta
- IKBKG (inhibitor of nuclear factor kappa B kinase regulatory subunit gamma): NF-kappa-B essential modulator
- NCOA2 (nuclear receptor coactivator 2): Nuclear receptor coactivator 2
- NCOA3 (nuclear receptor coactivator 3): Nuclear receptor coactivator 3
- RO60 (Ro60, Y RNA binding protein): RNA-binding protein RO60
